Pathway figure: Finding memo: versatile interactions of the VPS10p-Domain receptors in Alzheimer’s disease
Paper: Finding memo: versatile interactions of the VPS10p-Domain receptors in Alzheimer’s disease. Alena Salasova, et al. Mol Neurodegener. 2022;17:74. PMC9673319, F3
Candidate Homo sapiens genes, from OCR of the figure and alias matching: ADAM10, SNX27, BACE1, PACS1
Candidate Mus musculus genes, from OCR of the figure and alias matching: Adam10, Snx27, Bace1, Pacs1

Caption: The role of SorLA in APP processing. A APP is directed from the trans-Golgi network (TGN) to the plasma membrane via the secretory pathway. APP molecules are either cleaved by α-secretase at the plasma membrane or recycled through endocytosis, and trafficked by early endosomes. There, APP is sequentially cleaved by β- and γ-secretases, thus generating Aβ monomers that are secreted to the extracellular space. B A model of SorLA involvement in the amyloid cascade. 1.-3. SorLA interacts with APP in TGN acting as a retention factor, which reduces α-secretase cleavage and secretion of sAPPα from the cell surface. 4.-7. In addition, SorLA forms a complex with APP that shuttles between the TGN and endosomes. The anterograde transport is dependent on SorLA’s interaction with AP-1 and GGA (4.), while the retrograde transport is determined by its binding to retromer or PACS1 (7.). SorLA’s interaction with retromer and SNX-27 in early endosomes additionally enables the sorting of APP along the recycling pathway to the plasma membrane (5.). This way, the sorting receptor is responsible for reducing the interaction between APP and β- and γ- secretases (5.). Importantly, binding of SorLA to BACE1 blocks the APP-BACE1 interaction, which reduces the production of secreted Aβ peptides (6.). Last but not least, SorLA also engages with Aβ peptides in endosomes and navigates them for the lysosomal degradation (8.)
